# 4-Hydroxycyclophosphamide <=> 4-Ketocyclophosphamide
KEGG reaction R08277

Equation:
4-Hydroxycyclophosphamide <=> 4-Ketocyclophosphamide

Compounds:
4-Hydroxycyclophosphamide (C07643, C7H15Cl2N2O3P)
4-Ketocyclophosphamide (C07644, C7H13Cl2N2O3P)

Substrate-product pairs:
4-Hydroxycyclophosphamide / 4-Ketocyclophosphamide (RC02239)

Pathways:
Drug metabolism - cytochrome P450 (map00982)

Enzymes:
(EC 1.14.14.-)

Orthologs:
cytochrome P450 family 3 subfamily A4 (CYP3A4, K17689): human CYP3A4

Comment:
CYP3A4
incomplete reaction
